PHYHIPL (phytanoyl-CoA 2-hydroxylase interacting protein-like)
Signalling relations curated in SPIKE. Organism: Homo sapiens.

Interacts with: PDE9A (IP) [PMID 16189514]